Pathway figure: A schematic model of SP-mediated inhibition of ASIC3 signaling
Paper: An antinociceptive role for substance P in acid-induced chronic muscle pain. Chia-Ching John Lin, et al. Proc Natl Acad Sci U S A. 2012 Jan 10;109(2):E76-E83. PMC3258641, F8

Caption: A schematic model of SP-mediated inhibition of ASIC3 signaling. When tissue acidosis occurs in muscle, protons depolarize the muscle afferents by activating ASIC3 channels and fire APs, which can trigger the release of SP in the nerve terminals. SP acts on the NK1 receptor in the local nerve terminals. The NK1 receptors on muscle afferents are coupled with an unconventional signal pathway by activating tyrosine kinase and M channels to inhibit the ASIC3-mediated neural firing.
